Regulon: TyrR regulon
Species: Haemophilus ducreyi 35000HP
Database: RegPrecise 3
Biological process: Aromatic amino acid metabolism
Effector: Tyrosine; Phenylalanine
Regulator family: TyrR
Regulator locus tag: HD1229
Regulog: TyrR - Pasteurellales
Regulator type: Transcription factor
Regulation mode: activator (repressor)
Size: 2 genes in 2 operons
Method: comparative genomics reconstruction; positions are relative to the first gene's start codon

Regulated operons:
Operon aroF
  Site: ATGTATCAAAAATTTTACAC at -32 (score 4.9)
  aroF (HD0444): 2-keto-3-deoxy-D-arabino-heptulosonate-7-phosphate synthase (EC 2.5.1.54)
Operon tyrR
  Site: TTGTAAACAAAAGTTTCCAA at -80 (score 6.2)
  tyrR (HD1229): Transcriptional regulator of aromatic amino acid biosynthesis
